L-Adrenaline (cpd00583) in ModelSEED biochemistry

formula C9H14NO3, charge 1, mass 184.0; SMILES C[NH2+]C[C@H](O)c1ccc(O)c(O)c1; InChIKey UCTWMZQNUQWSLP-VIFPVBQESA-O

Synonyms: (-)-adrenaline; (2R)-2-(3,4-dihydroxyphenyl)-2-hydroxy-N-methylethanaminium; (R)-(-)-Adnephrine; (R)-(-)-Adrenaline; (R)-(-)-Epinephrine; (R)-(-)-Epirenamine; (R)-(-)-adrenaline; (R)-adrenaline

KEGG C00788; MetaCyc L-EPINEPHRINE; ChEBI 71406; BiGG adrnl

Formed in:
- S-Adenosyl-L-methionine + Arterenol <=> S-Adenosyl-homocysteine + H+ + L-Adrenaline (rxn01837, EC 2.1.1.28)
Consumed in:
- H2O + O2 + L-Adrenaline => H2O2 + Methanamine + 3,4-Dihydroxymandelaldehyde (rxn02087, EC 1.4.3.4)
- S-Adenosyl-L-methionine + L-Adrenaline <=> S-Adenosyl-homocysteine + H+ + L-Metanephrine (rxn02088, EC 2.1.1.6)